Pathway figure: Folic acid and the one carbon cycle (1-CC)
Paper: Association between the MTHFR-C677T isoform and structure of sperm DNA. Dominique Cornet, et al. J Assist Reprod Genet. 2017 Oct;34(10):1283-1288. PMC5633564, F1
Candidate Homo sapiens genes, from OCR of the figure and alias matching: MTHFR, HLA-DRB1, CBS

Caption: Folic acid and the one carbon cycle (1-CC). MS methionine synthase, CBS cystathionine beta-synthase pathway, MTHFR methylenetetrahydrofolate reductase, THF tetrahydrofolate, SAM S-Adenosyl methionine, SAH S-Adenosyl homocysteine. The two steps transforming folic acid in THF are supported by the dihydrofolate reductase (DHFR)
